BioModels BIOMD0000000094: Yamada2003_JAK_STAT_SOCS1_knockout

Organism: Mus musculus
Publication: PMID 12527385
Annotated as: KEGG mmu04630, GO:0007259

NCBS Curation Comments: This model shows the control mechanism of Jak-Stat pathway, here SOCS1 (Suppressor of cytokine signaling-I) was identified as the negative regulator of Jak and STAT signal transduction pathway. This is the knockout version of Jak-Stat pathway in this model the SOCS1 has been knocked out i.e it formation is not shown. The graphs are almost similar to the graphs as shown in the paper but STAT1n graph has some ambiguities. Thanks to Dr Satoshi Yamada for clarifying some of those ambiguities and providing the values used in simulations.
Biomodels Curation Comments: The model reproduces the figures 2 (B,D,F,H,J,L,N) corresponding to JAK/STAT activation in SOCS1 knock out cells. The model was successfully tested on MathSBML

Compartments: cytoplasm (size 1) GO:0005737; nucleus (size 1) GO:0005634

Species
- Receptor: symbol R; in cytoplasm; initial 10; UniProt P15261 Ifngr1; InterPro IPR008355
- JAK: in cytoplasm; initial 10; UniProt P52332 Jak1; InterPro IPR009127
- Receptor JAK complex: symbol RJ; in cytoplasm; initial 0; UniProt P52332 Jak1; UniProt P15261 Ifngr1
- Interferon-Receptor-JAK complex: symbol IFNRJ; in cytoplasm; initial 0; UniProt P52332 Jak1; UniProt P15261 Ifngr1; UniProt P01572 Ifna1
- IFNRJ dimer: symbol IFNRJ2; in cytoplasm; initial 0; UniProt P52332 Jak1; UniProt P15261 Ifngr1; UniProt P01572 Ifna1
- Activated IFNRJ complex: symbol IFNRJ2_star; in cytoplasm; initial 0; UniProt P52332 Jak1; UniProt P15261 Ifngr1; UniProt P01572 Ifna1
- STAT1c: in cytoplasm; initial 1000; UniProt P42225 Stat1; InterPro IPR001217
- IFNRJ2_star_STAT1c: in cytoplasm; initial 0; UniProt P42225 Stat1; UniProt P52332 Jak1; UniProt P15261 Ifngr1; UniProt P01572 Ifna1
- STAT1c_star: in cytoplasm; initial 0; UniProt P42225 Stat1
- IFNRJ2_star_STAT1c_star: in cytoplasm; initial 0; UniProt P52332 Jak1; UniProt P42225 Stat1; UniProt P01572 Ifna1; UniProt P15261 Ifngr1
- STAT1c_star_STAT1c_star: in cytoplasm; initial 0; UniProt P42225 Stat1
- SHP2: in cytoplasm; initial 100; UniProt P35235 Ptpn11
- IFNRJ2_star_SHP2: in cytoplasm; initial 0; UniProt P35235 Ptpn11; UniProt P52332 Jak1; UniProt P15261 Ifngr1; UniProt P01572 Ifna1
- PPX: in cytoplasm; initial 50
- STAT1c_star_PPX: in cytoplasm; initial 0; UniProt P42225 Stat1
- STAT1c_STAT1c_star: in cytoplasm; initial 0; UniProt P42225 Stat1
- STAT1n_star_STAT1n_star: in nucleus; initial 0; UniProt P42225 Stat1
- STAT1n_star: in nucleus; initial 0; UniProt P42225 Stat1
- PPN: in nucleus; initial 60
- STAT1n_star_PPN: in nucleus; initial 0; UniProt P42225 Stat1
- STAT1n: in nucleus; initial 0; UniProt P42225 Stat1
- STAT1n_STAT1n_star: in nucleus; initial 0; UniProt P42225 Stat1
- mRNAn: in nucleus; initial 0; CHEBI:33699; KEGG C00046
- mRNAc: in cytoplasm; initial 0; CHEBI:33699; KEGG C00046
- SOCS1: in cytoplasm; initial 0; UniProt O35716 Socs1; InterPro IPR001496
- IFNRJ2_star_SOCS1: in cytoplasm; initial 0; UniProt O35716 Socs1; UniProt P52332 Jak1; UniProt P15261 Ifngr1; UniProt P01572 Ifna1
- IFNRJ2_star_SHP2_SOCS1_STAT1c: in cytoplasm; initial 0; UniProt P35235 Ptpn11; UniProt P42225 Stat1; UniProt O35716 Socs1; UniProt P52332 Jak1; UniProt P15261 Ifngr1; UniProt P01572 Ifna1
- STAT1c_star_STAT1c_star_PPX: in cytoplasm; initial 0; UniProt P42225 Stat1
- STAT1n_star_STAT1n_star_PPN: in nucleus; initial 0; UniProt P42225 Stat1
- IFNRJ2_star_SOCS1_STAT1c: in cytoplasm; initial 0; UniProt P42225 Stat1; UniProt O35716 Socs1; UniProt P52332 Jak1; UniProt P15261 Ifngr1; UniProt P01572 Ifna1
- IFN: in cytoplasm; initial 10; fixed; UniProt P01572 Ifna1
- IFNRJ2_star_SHP2_STAT1c: in cytoplasm; initial 0; UniProt P35235 Ptpn11; UniProt P42225 Stat1; UniProt P52332 Jak1; UniProt P15261 Ifngr1; UniProt P01572 Ifna1
- IFNRJ2_star_SHP2_SOCS1: in cytoplasm; initial 0; UniProt P35235 Ptpn11; UniProt O35716 Socs1; UniProt P52332 Jak1; UniProt P15261 Ifngr1; UniProt P01572 Ifna1
- IFNR: in cytoplasm; initial 0; UniProt P15261 Ifngr1; UniProt P01572 Ifna1

Reactions
1. Receptor-JAK Binding: JAK + Receptor => Receptor JAK complex
   rate = cytoplasm * (kf * R * JAK - kb * RJ)
   with kf = 0.1 nM inv sec inv, kb = 0.05 sec inv
   GO:0005515, GO:0005133
2. Interferon-Receptor Binding: Receptor JAK complex + IFN => Interferon-Receptor-JAK complex
   rate = cytoplasm * (kf * IFN * RJ - kb * IFNRJ)
   with kf = 0.02 nM inv sec inv, kb = 0.02 sec inv
   GO:0004906, GO:0019964
3. IFN-Receptor complex dimerization: 2 Interferon-Receptor-JAK complex => IFNRJ dimer
   rate = cytoplasm * (kf * IFNRJ * IFNRJ - kb * IFNRJ2)
   with kf = 0.04 nM inv sec inv, kb = 0.2 sec inv
   GO:0007171
4. INF-Receptor complex activation: IFNRJ dimer => Activated IFNRJ complex
   rate = cytoplasm * kf * IFNRJ2
   with kf = 0.005 sec inv
   EC 2.7.10.2, KEGG R02584, GO:0004713
5. Activated INFRJ2-STAT1c binding: Activated IFNRJ complex + STAT1c => IFNRJ2_star_STAT1c
   rate = cytoplasm * (kf * STAT1c * IFNRJ2_star - kb * IFNRJ2_star_STAT1c)
   with kf = 0.008 nM inv sec inv, kb = 0.8 sec inv
   GO:0005515
6. STAT1c activation: IFNRJ2_star_STAT1c => STAT1c_star + Activated IFNRJ complex
   rate = cytoplasm * kf * IFNRJ2_star_STAT1c
   with kf = 0.4 sec inv
   GO:0007260
7. Activated IFNRJ2-STAT1c binding: STAT1c_star + Activated IFNRJ complex => IFNRJ2_star_STAT1c_star
   rate = cytoplasm * (kf * IFNRJ2_star * STAT1c_star - kb * IFNRJ2_star_STAT1c_star)
   with kf = 0.005 nM inv sec inv, kb = 0.5 sec inv
   GO:0005515
8. Activated STAT1c dimerization: 2 STAT1c_star => STAT1c_star_STAT1c_star
   rate = cytoplasm * (kf * STAT1c_star * STAT1c_star - kb * STAT1c_star_STAT1c_star)
   with kf = 0.02 nM inv sec inv, kb = 0.1 sec inv
   GO:0007261
9. SHP2 binding: SHP2 + Activated IFNRJ complex => IFNRJ2_star_SHP2
   rate = cytoplasm * (kf * IFNRJ2_star * SHP2 - kb * IFNRJ2_star_SHP2)
   with kf = 0.001 nM inv sec inv, kb = 0.2 sec inv
   GO:0019902
10. IFNJR2 dephosphorylation: IFNRJ2_star_SHP2 => SHP2 + IFNRJ dimer
   rate = cytoplasm * kf * IFNRJ2_star_SHP2
   with kf = 0.003 sec inv
   EC 3.1.3.48, KEGG R02585, GO:0005001
11. Phosphorylated STAT1c-PPX binding: STAT1c_star + PPX => STAT1c_star_PPX
   rate = cytoplasm * (kf * PPX * STAT1c_star - kb * STAT1c_star_PPX)
   with kf = 0.001 nM inv sec inv, kb = 0.2 sec inv
   GO:0019902
12. STAT1c dephosphorylation: STAT1c_star_PPX => STAT1c + PPX
   rate = cytoplasm * kf * STAT1c_star_PPX
   with kf = 0.003 sec inv
13. PPX binding: STAT1c_star_STAT1c_star + PPX => STAT1c_star_STAT1c_star_PPX
   rate = cytoplasm * (kf * PPX * STAT1c_star_STAT1c_star - kb * STAT1c_star_STAT1c_star_PPX)
   with kf = 0.001 nM inv sec inv, kb = 0.2 sec inv
   GO:0019902
14. STAT1c dimer dephosphorylation: STAT1c_star_STAT1c_star_PPX => STAT1c_STAT1c_star + PPX
   rate = cytoplasm * kf * STAT1c_star_STAT1c_star_PPX
   with kf = 0.003 sec inv
   GO:0042512
15. STAT1c-phosphorylated STAT1c binding: STAT1c_star + STAT1c => STAT1c_STAT1c_star
   rate = cytoplasm * (kf * STAT1c * STAT1c_star - kb * STAT1c_STAT1c_star)
   with kf = 2e-07 nM inv sec inv, kb = 0.2 sec inv
   GO:0005515
16. STAT1c-nuclear transport: STAT1c_star_STAT1c_star => STAT1n_star_STAT1n_star
   rate = cytoplasm * kf * STAT1c_star_STAT1c_star
   with kf = 0.005 sec inv
   GO:0007262
17. Phosphorylated STAT1n dimerization: 2 STAT1n_star => STAT1n_star_STAT1n_star
   rate = nucleus * (kf * STAT1n_star * STAT1n_star - kb * STAT1n_star_STAT1n_star)
   with kf = 0.02 nM inv sec inv, kb = 0.1 sec inv
   GO:0007261
18. PPN binding: STAT1n_star + PPN => STAT1n_star_PPN
   rate = nucleus * (kf * PPN * STAT1n_star - kb * STAT1n_star_PPN)
   with kf = 0.001 nM inv sec inv, kb = 0.2 sec inv
   GO:0005515, GO:0019902
19. STAT1n dephosphorylation: STAT1n_star_PPN => STAT1n + PPN
   rate = nucleus * kf * STAT1n_star_PPN
   with kf = 0.005 sec inv
   GO:0042512
20. PPN binding: STAT1n_star_STAT1n_star + PPN => STAT1n_star_STAT1n_star_PPN
   rate = nucleus * (kf * PPN * STAT1n_star_STAT1n_star - kb * STAT1n_star_STAT1n_star_PPN)
   with kf = 0.001 nM inv sec inv, kb = 0.2 sec inv
   GO:0019902
21. STAT1n dephosphorylation: STAT1n_star_STAT1n_star_PPN => STAT1n_STAT1n_star + PPN
   rate = nucleus * kf * STAT1n_star_STAT1n_star_PPN
   with kf = 0.005 sec inv
   GO:0042512
22. STAT1n-phosphorylated STAT1n dimerization: STAT1n_star + STAT1n => STAT1n_STAT1n_star
   rate = nucleus * (kf * STAT1n * STAT1n_star - kb * STAT1n_STAT1n_star)
   with kf = 2e-07 nM inv sec inv, kb = 0.2 sec inv
   GO:0007261
23. STAT1n transport to cytoplasm: STAT1n => STAT1c
   rate = nucleus * kf * STAT1n
   with kf = 0.05 sec inv
   GO:0065002
24. mRNA transport to cytoplasm: mRNAn => mRNAc
   rate = nucleus * kf * mRNAn
   with kf = 0.001 sec inv
   GO:0006406
25. SOCS1 synthesis: (nothing) => SOCS1
   modifier: mRNAc (raises the rate)
   rate = cytoplasm * kf * mRNAc
   with kf = 0.01 sec inv
   GO:0006412
26. mRNAc degradation: mRNAc => (nothing)
   rate = cytoplasm * kf * mRNAc
   with kf = 0.0005 sec inv
   GO:0006402
27. SOCS1 degradation: SOCS1 => (nothing)
   rate = cytoplasm * kf * SOCS1
   with kf = 0.0005 sec inv
   GO:0044257
28. phosphorylated IFNRJ2-SOCS1 binding: Activated IFNRJ complex + SOCS1 => IFNRJ2_star_SOCS1
   rate = cytoplasm * (kf * SOCS1 * IFNRJ2_star - kb * IFNRJ2_star_SOCS1)
   with kf = 0.02 nM inv sec inv, kb = 0.1 sec inv
   GO:0005515
29. STAT1c binding: IFNRJ2_star_SOCS1 + STAT1c => IFNRJ2_star_SOCS1_STAT1c
   rate = cytoplasm * (kf * STAT1c * IFNRJ2_star_SOCS1 - kb * IFNRJ2_star_SOCS1_STAT1c)
   with kf = 0.008 nM inv sec inv, kb = 0.8 sec inv
   GO:0005515
30. SHP2 binding: IFNRJ2_star_SOCS1_STAT1c + SHP2 => IFNRJ2_star_SHP2_SOCS1_STAT1c
   rate = cytoplasm * (kf * SHP2 * IFNRJ2_star_SOCS1_STAT1c - kb * IFNRJ2_star_SHP2_SOCS1_STAT1c)
   with kf = 0.001 nM inv sec inv, kb = 0.2 sec inv
   GO:0005515, GO:0019902
31. IFNRJ2 dephosphorylation: IFNRJ2_star_SHP2_SOCS1_STAT1c => IFNRJ dimer + SOCS1 + STAT1c + SHP2
   rate = nucleus * kf * IFNRJ2_star_SHP2_SOCS1_STAT1c
   with kf = 0.003 sec inv
   GO:0005001
32. SOCS1 unbinding: IFNRJ2_star_SHP2_SOCS1_STAT1c => IFNRJ2_star_SHP2_STAT1c
   rate = cytoplasm * kf * IFNRJ2_star_SHP2_SOCS1_STAT1c
   with kf = 0.0005 sec inv
33. SHP2 binding: IFNRJ2_star_SOCS1 + SHP2 => IFNRJ2_star_SHP2_SOCS1
   rate = cytoplasm * (kf * SHP2 * IFNRJ2_star_SOCS1 - kb * IFNRJ2_star_SHP2_SOCS1)
   with kf = 0.001 nM inv sec inv, kb = 0.2 sec inv
   GO:0005515, GO:0019902
34. STAT1c binding: IFNRJ2_star_SHP2_SOCS1 + STAT1c => IFNRJ2_star_SHP2_SOCS1_STAT1c
   rate = cytoplasm * (kf * STAT1c * IFNRJ2_star_SHP2_SOCS1 - kb * IFNRJ2_star_SHP2_SOCS1_STAT1c)
   with kf = 0.008 nM inv sec inv, kb = 0.8 sec inv
   GO:0005515
35. SHP2 binding: IFNRJ2_star_STAT1c + SHP2 => IFNRJ2_star_SHP2_STAT1c
   rate = cytoplasm * (kf * SHP2 * IFNRJ2_star_STAT1c - kb * IFNRJ2_star_SHP2_STAT1c)
   with kf = 0.001 nM inv sec inv, kb = 0.2 sec inv
   GO:0005515, GO:0019902
36. v37: IFNRJ2_star_SHP2_STAT1c => STAT1c + SHP2 + IFNRJ dimer
   rate = cytoplasm * kf * IFNRJ2_star_SHP2_STAT1c
   with kf = 0.003 sec inv
   GO:0043624, GO:0005001
37. SOCS1 unbinding: IFNRJ2_star_SOCS1_STAT1c => IFNRJ2_star_STAT1c
   rate = cytoplasm * kf * IFNRJ2_star_SOCS1_STAT1c
   with kf = 0.0005 sec inv
38. SOCS1 unbinding: IFNRJ2_star_SHP2_SOCS1 => IFNRJ2_star_SHP2
   rate = cytoplasm * kf * IFNRJ2_star_SHP2_SOCS1
   with kf = 0.0005 sec inv
39. IFNRJ2 dephosphorylation: IFNRJ2_star_SHP2_SOCS1 => SHP2 + IFNRJ dimer + SOCS1
   rate = cytoplasm * kf * IFNRJ2_star_SHP2_SOCS1
   with kf = 0.003 sec inv
   GO:0005001
40. SOCS1 unbinding: IFNRJ2_star_SOCS1 => Activated IFNRJ complex
   rate = cytoplasm * kf * IFNRJ2_star_SOCS1
   with kf = 0.0005 sec inv
41. SOCS1 binding: IFNRJ2_star_STAT1c + SOCS1 => IFNRJ2_star_SOCS1_STAT1c
   rate = cytoplasm * (kf * SOCS1 * IFNRJ2_star_STAT1c - kb * IFNRJ2_star_SOCS1_STAT1c)
   with kf = 0.02 nM inv sec inv, kb = 0.1 sec inv
   GO:0005515
42. SOCS1 binding: IFNRJ2_star_SHP2 + SOCS1 => IFNRJ2_star_SHP2_SOCS1
   rate = cytoplasm * (kf * SOCS1 * IFNRJ2_star_SHP2 - kb * IFNRJ2_star_SHP2_SOCS1)
   with kf = 0.02 nM inv sec inv, kb = 0.1 sec inv
   GO:0005515
43. SOCS1 binding: IFNRJ2_star_SHP2_STAT1c + SOCS1 => IFNRJ2_star_SHP2_SOCS1_STAT1c
   rate = cytoplasm * (kf * SOCS1 * IFNRJ2_star_SHP2_STAT1c - kb * IFNRJ2_star_SHP2_SOCS1_STAT1c)
   with kf = 0.02 nM inv sec inv, kb = 0.1 sec inv
   GO:0005515
44. Interferon-receptor binding: Receptor + IFN => IFNR
   rate = cytoplasm * (kf * IFN * R - kb * IFNR)
   with kf = 0.02 nM inv sec inv, kb = 0.02 sec inv
   GO:0005133, GO:0019964
45. IFNR-JAK binding: JAK + IFNR => Interferon-Receptor-JAK complex
   rate = cytoplasm * (kf * IFNR * JAK - kb * IFNRJ)
   with kf = 0.1 nM inv sec inv, kb = 0.05 sec inv
   GO:0019964